Pathway figure: Pathways by which exercise may ameliorate cancer-related fatigue
Paper: Exercise, inflammation, and fatigue in cancer survivors. Emily C.P. LaVoy, et al. Exerc Immunol Rev. ;22:82-93. PMC4755327, F2

Caption: Pathways by which exercise may ameliorate cancer-related fatigue. Exercise training confers psychological benefits, such as increased self-efficacy, and leads to improved fitness which eases the effort required for daily life activities. Exercise training decreases chronic inflammation through reductions in inflammatory cytokines, increased production of interleukin-10 (IL-10), and increased glucocorticoid receptor (GCR) function. Reduced inflammation in the periphery prevents disruption of neurotransmitter production (including norepinephrine (NE) and dopamine (DA)) and inflammation in the central nervous system (CNS). Exercise is further associated with increased neurotrophic factors such as brain derived neurotrophic factor (BDNF) and adiponectin. Exercise-induced increases in skeletal muscle PGC-1α expression, perhaps mediated by adiponectin, helps maintain levels of tryptophan (Trp) and serotonin (5HT) through activation of kynurenine aminotransferases (KATs), which favor the formation of neuroprotective kynurenine metabolites (kynurenic acid). PGC-1α may also promote mitochondrial biogenesis. Dashed lines indicate a disrupted pathway.
